Sodium-dependent phosphate transport protein 3 (gene SLC17A2, UniProt O00624, HMDBP03039, locus 6p21.3); also called Na(+)/PI cotransporter 3, Sodium/phosphate cotransporter 3, Solute carrier family 17 member 2

Organism: Homo sapiens
Location: Membrane; Multi-pass membrane protein
General function: Involved in transmembrane transport
Specific function: May be involved in actively transporting phosphate into cells via Na(+) cotransport (By similarity).
Domains: MFS_1 (PF07690)

Associated metabolites
Sodium

Gene Ontology
Biological process: phosphate-containing compound metabolic process
Cellular component: integral to plasma membrane
Molecular function: sodium:phosphate symporter activity
Process: transmembrane transport; transport; establishment of localization

References
PMID 14574404, PMID 15489334, PMID 9149941